Automatic matches of the figure's words to Homo sapiens gene names (unchecked): TRAF2, TRAF3, RELB, LTA

Caption: Signaling pathway induced by TNFR2. Signaling induced by TNFR2 results predominantly in the activation of the non-canonical NF-kB pathway. Upon binding of the ligand, NIK is released from TRAF3-TRAF2-cIAP1/2-dependent ubiquitination and degradation. Accumulation of NIK and subsequent activation of IKKα induces phosphorylation and ubiquitination of p100, which results in generation of p52. Finally, p52-RelB heterodimer translocates to the nucleus and targets transcription of genes associated with cell survival and anti-inflammatory response. Created in BioRender. Demczuk, A. (2025) https://BioRender.com/h10c322
Paper: Tumor necrosis factor receptor 2 in allergen tolerance: a perspective view. Guillem Montamat-Garcia, et al. Front Immunol. 2025;16(NA). PMC12221917, F2
Pathway figure: Signaling pathway induced by TNFR2
